Organism: Lactobacillus johnsonii (strain CNCM I-12250 / La1 / NCC 533)

Sub-pathway: carbamoyl phosphate from bicarbonate
Step 1 of 1: Carbamoyl phosphate synthase large chain, gene carB (LJ_1276), UniProt Q74J34, EC 6.3.4.16, 6.3.5.5
  hydrogencarbonate + L-glutamine + 2 ATP + H2O = carbamoyl phosphate + L-glutamate + 2 ADP + phosphate + 2 H(+) [RHEA:18633]
  hydrogencarbonate + NH4(+) + 2 ATP = carbamoyl phosphate + 2 ADP + phosphate + 2 H(+) [RHEA:18029]
  Cofactors: Mg(2+), Mn(2+)
  Function: Large subunit of the glutamine-dependent carbamoyl phosphate synthetase (CPSase). CPSase catalyzes the formation of carbamoyl phosphate from the ammonia moiety of glutamine, carbonate, and phosphate donated by ATP, constituting the first step of 2 biosynthetic pathways, one leading to arginine and/or urea and the other to pyrimidine nucleotides. The large subunit (synthetase) binds the substrates ammonia (free or transferred from glutamine from the small subunit), hydrogencarbonate and ATP and carries out an ATP-coupled ligase reaction, activating hydrogencarbonate by forming carboxy phosphate which reacts with ammonia to form carbamoyl phosphate.
  Evidence for the pathway: by sequence model

Pathway: L-arginine biosynthesis (amino-acid biosynthesis) in Lactobacillus johnsonii (strain CNCM I-12250 / La1 / NCC 533).
